Central metabolic regulation of ferroptosis
The Molecular Mechanisms of Regulating Oxidative Stress-Induced Ferroptosis and Therapeutic Strategy in Tumors. Jinghan Zhu, et al. Oxid Med Cell Longev. 2020;2020:8810785. PMC7772020, F1

The central metabolic regulation of ferroptosis. (a) Transferrin, TFRC, and NCOA4 regulate iron sequestration by increasing the levels of [Fe2+] LIP, thus triggering lipid peroxidation and ferroptosis. (b) System Xc− (composed by SLC7A11 and SLC3A2) exchanges intracellular glutamate for extracellular cystine, thereby supporting intracellular glutathione (GSH) synthesis, which is the primary endogenous antioxidant. GPX4 uses GSH to detoxify lipid hydroperoxide, thus protecting tumor cells against ferroptosis. And the transsulfuration pathway affects ferroptosis sensitivity by providing cysteine for GSH synthesis. (c) NADPH can be used for the regeneration of the reduced form of glutathione (GSH) by glutathione reductase (GR). There are three significant ways for intracellular NADPH production—produced from pentose phosphate pathway, produced by isocitrate dehydrogenase 1 (IDH1) and IDH2 through the conversion of isocitrate to α-ketoglutarate, and malic enzyme 1 (ME1) through the transformation of malate to pyruvate. In addition to GSH regeneration, the regeneration of thioredoxin (TXN) and the activity of CoQ10 are also required for the participation of NADPH to eliminate ROS and antiferroptosis. And in some cellular contexts, NADPH can be oxidized by NADPH oxidase (NOX), thus increasing intracellular ROS levels. (d) Isopentenyl pyrophosphate (IPP) produced from the mevalonate pathway is required for the cholesterol biosynthesis, Sec-tRNA, and CoQ10 production, which all can be used to regulate ferroptosis sensitivity. Sec-tRNA is essential for the integration of GPX4 with selenocysteine. TF: transferrin; DMT1: divalent metal transporter 1; TFRC: transferrin receptor; STEAP1: STEAP family member 1; NCOA4: nuclear receptor coactivator 4; LIP: labile iron pool; GLS: glutaminase; GCL: glutamate-cysteine ligase; GSS: glutathione synthetase; GR: glutathione reductase; DJ-1: also known as Parkinsonism-associated deglycase: PARK7; G6PD: glucose-6-phosphate dehydrogenase; ME1: malic enzyme 1; IDH1/IDH2: isocitrate dehydrogenase 1/2; NOX: NADPH oxidase; TXNRD: thioredoxin reductase 1; CoQ10: coenzyme Q10; TXN: thioredoxin; HMGCR: 3-hydroxy-3-methylglutaryl-CoA reductase; MVA: mevalonate; IPP: isopentenyl pyrophosphate; FPP: farnesyl pyrophosphate; SQS: squalene synthase; SQLE: squalene monooxygenase; GPX4: glutathione peroxidase 4; LOX: lipoxygenase; ACSL4: acyl-CoA synthetase long-chain family member 4; LPCAT3: lysophosphatidylcholine acyltransferase 3.

Candidate Homo sapiens genes, from OCR of the figure and alias matching: TERC, ADA, SQLE
Candidate Mus musculus genes, from OCR of the figure and alias matching: Terc, Rf, oh, Pat, pl, Ada, Sqle
